# IQCF2
Organism: Homo sapiens
Identifier: Q8IXL9
Protein name: IQ domain-containing protein F2

Regulation collected from pathway and interaction resources:
1. E2F4 (Transcription factor E2F4) regulates transcription of IQCF2 [HTRIdb; PMID 17531812]

Intercellular roles and location: intracellular, transmembrane